Koduru2022 - Lactococcus lactis subsp. cremoris NZ9000 (BioModels MODEL2210190009): Folate metabolism
Organism: Lactococcus cremoris subsp. cremoris NZ9000
1 reaction and 1 gene.

1. 4-amino-4-deoxychorismate pyruvate-lyase (ADCPL), EC 4.1.3.38
   4 amino 4 deoxychorismate → 4_Aminobenzoate + H + Pyruvate  (cytoplasm)
   Genes: COBRAProtein612